Equation: D-erythronate + ATP = 4-phospho-D-erythronate + ADP + H(+)
Left side:
- D-erythronate: CHEBI:136591; formula C4H7O5, charge -1; SMILES O=C([O-])[C@H](O)[C@H](O)CO
- ATP [ATP(4−)]: CHEBI:30616; formula C10H12N5O13P3, charge -4; SMILES Nc1ncnc2c1ncn2[C@@H]1O[C@H](COP(=O)([O-])OP(=O)([O-])OP(=O)([O-])[O-])[C@@H](O)[C@H]1O
Right side:
- 4-phospho-D-erythronate [4-O-phosphonato-D-erythronate(3−)]: CHEBI:58766; formula C4H6O8P, charge -3; SMILES O=C([O-])[C@H](O)[C@H](O)COP(=O)([O-])[O-]
- ADP [ADP(3−)]: CHEBI:456216; formula C10H12N5O10P2, charge -3; SMILES Nc1ncnc2c1ncn2[C@@H]1O[C@H](COP(=O)([O-])OP(=O)([O-])[O-])[C@@H](O)[C@H]1O
- H(+) [hydron]: CHEBI:15378; formula H, charge 1; SMILES [H+]
Reaction SMILES (left to right): O=C([O-])[C@H](O)[C@H](O)CO.NC1=NC=NC2=C1N=CN2[C@@H]1O[C@H](COP(=O)([O-])OP(=O)([O-])OP(=O)([O-])[O-])[C@@H](O)[C@H]1O>>O=C([O-])[C@H](O)[C@H](O)COP(=O)([O-])[O-].NC1=NC=NC2=C1N=CN2[C@@H]1O[C@H](COP(=O)([O-])OP(=O)([O-])[O-])[C@@H](O)[C@H]1O.[H+]
Status: approved, chemically balanced.

Enzymes curated in Swiss-Prot (1 proteins, 1 organisms):
- Heliobacterium modesticaldum (strain ATCC 51547 / Ice1): denK (B0TBI9; experimental; PMID:27402745)

Literature: PMID:27402745

Enzyme classification: EC 2.7.1.220, D-erythronate 4-kinase
Cross-references: MetaCyc RXN-18597; KEGG R11803
Rhea entry RHEA:52392.
